EC 3.2.2.31: adenine glycosylase

Reaction catalysed:
- Hydrolyzes free adenine bases from 7,8-dihydro-8-oxoguanine:adenine mismatched double-stranded DNA, leaving an apurinic site
Other names: A/G-specific adenine glycosylase
Comments:
- The enzyme serves as a mismatch repair enzyme that works to correct 7,8-dihydro-8-oxoguanine:adenine mispairs that arise in DNA when error-prone synthesis occurs past 7,8-dihydro-8-oxoguanine (GO) lesions in DNA.
- The enzyme excises the adenine of the mispair, producing an apurinic site sensitive to AP endonuclease activity.
- After removing the undamaged adenine the enzyme remains bound to the site to prevent EC 3.2.2.23 (MutM) from removing the GO lesion, which could lead to a double strand break.
- In vitro the enzyme is also active with adenine:guanine, adenine:cytosine, and adenine:7,8-dihydro-8-oxoadenine (AO) mispairs, removing the adenine in all cases.
Class: Hydrolases (EC 3.-.-.-) > Glycosylases (EC 3.2.-.-) > Hydrolyzing N-glycosyl compounds (EC 3.2.2.-)
Cofactors recorded on its proteins: [4Fe-4S] cluster (17)

Swiss-Prot proteins (17 in 17 organisms):
- Aeromonas hydrophila: mutY (P46230)
- Arabidopsis thaliana (Mouse-ear cress): MYH (F4JRF4)
- Bacillus subtilis (strain 168): mutY (O31584)
- Buchnera aphidicola subsp. Acyrthosiphon pisum (strain APS) (Acyrthosiphon pisum symbiotic bacterium): mutY (P57617)
- Buchnera aphidicola subsp. Baizongia pistaciae (strain Bp): mutY (Q89A45)
- Buchnera aphidicola subsp. Schizaphis graminum (strain Sg): mutY (Q8K926)
- Escherichia coli (strain K12): mutY (P17802)
- Geobacillus stearothermophilus (Bacillus stearothermophilus): mutY (P83847)
- Haemophilus influenzae (strain ATCC 51907 / DSM 11121 / KW20 / Rd): mutY (P44320)
- Homo sapiens (Human): MUTYH (Q9UIF7)
- Mus musculus (Mouse): Mutyh (Q99P21)
- Mycobacterium tuberculosis (strain ATCC 25618 / H37Rv): mutY (P9WQ09)
- Mycobacterium tuberculosis (strain CDC 1551 / Oshkosh): mutY (P9WQ08)
- Mycolicibacterium smegmatis (strain ATCC 700084 / mc(2)155) (Mycobacterium smegmatis): mutY (A0R567)
- Rattus norvegicus (Rat): Mutyh (Q8R5G2)
- Salmonella typhimurium (strain LT2 / SGSC1412 / ATCC 700720): mutY (Q05869)
- Schizosaccharomyces pombe (strain 972 / ATCC 24843) (Fission yeast): myh1 (Q10159)
